# Cdk1 (cyclin dependent kinase 1)

Organism: Mus musculus
Source: PhosphoSitePlus kinase-substrate dataset
Notation: residue and position, then seven residues on each side, with modifiable residues in lower case

Substrates (44):
- Incenp (inner centromere protein): T388 ATKIAIStPTSKPAA (in vitro, human kinase); T59 EPELMPKtPSQKNRR (in vitro, human kinase)
- Sox2 (SRY (sex determining region Y)-box 2): S39 TGGNQkNsPDRVKRP (in vitro, human kinase); S39 TGGNQkNsPDRVKRP (in vivo)
- Rangap1 (RAN GTPase activating protein 1): T411 GSGEEPAtPSRKILD in RanGAP1_C (in vitro, human kinase); S444 stFLsFPsPEKLLRL in RanGAP1_C (in vitro, human kinase)
- Mcm3 (minichromosome maintenance complex component 3): T719 tQMPQVHtPKtDDsQ (in vitro, human kinase); S611 SSDTARTsPVTARTL in MCM_lid (in vitro, human kinase); S112 SFGSKHVsPRTLTSC in MCM_OB (in vitro, human kinase); T719 tQMPQVHtPKtDDsQ (in vivo); S112 SFGSKHVsPRTLTSC in MCM_OB (in vivo)
- Krt5 (keratin 5): T145 TVNQNLLtPLNLQID in Keratin_2_head (in vitro); T24 FsAAsAItPsVsRTs in Keratin_2_head (in vivo and in vitro)
- Rrm2 (ribonucleotide reductase M2): S20 DQQQLQLsPLKRLTL (in vitro, human kinase)
- Lmna (lamin A): S392 ERLRLsPsPtsQRsR (in vitro, human kinase); S390 EEERLRLsPsPtsQR (in vitro, human kinase); S392 ERLRLsPsPtsQRsR (in vitro)
- Tln1 (talin 1): S1589 SSVPAQIsPEGRAAM (in vitro)
- Des (desmin): S28 APGFsLGsPLssPVF in Filament_head (in vitro, human kinase); S7 _MSQAYsssQRVSSY (in vitro, human kinase); S32 sLGsPLssPVFPrAG in Filament_head (in vitro, human kinase); S32 sLGsPLssPVFPrAG in Filament_head (in vivo)
- Abl1 (Abl proto-oncogene 1, non-receptor tyrosine kinase): S569 LDSEPAVsPLLPRKE (in vitro); T547 EQKDAPDtPELLHTK (in vitro)
- Cdk1 (cyclin dependent kinase 1): Y15 EKIGEGtyGVVyKGR in Pkinase (in vitro)
- Itpr1 (inositol 1,4,5-trisphosphate receptor 1): S421 VMLKIGTsPLKEDkE in MIR (in vivo and in vitro, human kinase); T799 RDPQEQVtPVKYARL (in vivo and in vitro, human kinase)
- Tubb5 (tubulin, beta 5 class I): S172 NTFsVVPsPKVSDTV in Tubulin (in vivo and in vitro, human kinase)
- Ulk1 (unc-51 like kinase 1): S638 DFPKtPssQNLLTLL (in vivo, human kinase); S622 PLPPILGsPtKAGPs (in vivo, human kinase); T653 ARQGVVMtPPRNRtL (in vivo, human kinase); S224 GKAPFQAsSPQDLRL in Pkinase (in vivo, human kinase); S991 HAVQMVQsAALDEMF in DUF3543 (in vivo, human kinase); S629 sPtKAGPsFDFPKtP (in vivo, human kinase); S637 FDFPKtPssQNLLTL (in vivo, human kinase); T635 PsFDFPKtPssQNLL (in vivo, human kinase); S983 TAERLILsHAVQMVQ in DUF3543 (in vivo, human kinase)
- Trp53bp1 (transformation related protein 53 binding protein 1): S382 TPFIVPssPtEQGGR (in vivo, human kinase)
- Mcm4 (minichromosome maintenance complex component 4): T109 PRsGVRGtPVRQRPD (in vivo); T19 SSRRGRVtPtQsLRs (in vivo); T7 _MssPAstPsRRSSR (in vivo); S87 PLDFDVSsPLTYGTP (in vivo); S32 RsEESRssPNRRRRG (in vivo)
- Ezh2 (enhancer of zeste 2 polycomb repressive complex 2 subunit): T345 LtAERIKtPPKRPGG (in vitro, human kinase); T487 VPTEDVDtPPRKKKR (in vitro, human kinase)
- Cdk7 (cyclin dependent kinase 7): S164 GLAKsFGsPNRAytH in Pkinase (in vitro)
- Cebpa (CCAAT/enhancer binding protein alpha): S193 PPPHPHAsPAHLAAP (in vivo and in vitro); S21 PMSSHLQsPPHAPSN (in vitro)
- Src (src proto-oncogene, non-receptor tyrosine kinase): S74 NSSDtVTsPQRAGPL (in vivo)
- Msx1 (msh homeobox 1): S136 DALVkAEsPEKLDRT (in vivo)
- Foxo1 (forkhead box O1): S246 EGGkSGksPRRRAAs (in vitro, human kinase); S246 EGGkSGksPRRRAAs (in vivo)
- Polr2a (polymerase (RNA) II (DNA directed) polypeptide A): S1616 TPQSPSYsPtsPSYS in RNA_pol_Rpb1_R (in vitro); S1619 SPSYsPtsPSYSPTS in RNA_pol_Rpb1_R (in vitro)
- Pak1 (p21 (RAC1) activated kinase 1): T212 VIEPLPVtPtRDVAt (in vitro, human kinase); T212 VIEPLPVtPtRDVAt (in vitro)
- Polh (polymerase (DNA directed), eta (RAD 30 related)): S668 QGKRNPKsPSASSSK (in vivo, human kinase)
- Myod1 (myogenic differentiation 1): S5 ___MELLsPPLRDID (in vitro, human kinase); S200 SGDSDASsPRsNCSD in Myf5 (in vitro, human kinase); S5 ___MELLsPPLRDID (in vivo and in vitro); S200 SGDSDASsPRsNCSD in Myf5 (in vivo and in vitro)
- Ppp1ca (protein phosphatase 1 catalytic subunit alpha): T320 NPGGRPItPPRNsAK (in vivo and in vitro)
- Nono (non-POU-domain-containing, octamer binding protein): T15 NLEKQNHtPRKHHQH (in vitro, human kinase)
- Ppp1r1a (protein phosphatase 1, regulatory inhibitor subunit 1A): S67 LKSTLsMsPRQRKKM in DARPP-32 (in vitro)
- Mcm2 (minichromosome maintenance complex component 2): S27 IsDPLtssPGRsSRR (in vivo and in vitro, human kinase)
- Stip1 (stress-induced phosphoprotein 1): T332 kSLAEHRtPDVLkKC (in vitro, human kinase); T198 DEEEEAAtPPPPPPP (in vitro, human kinase)
- Trex1 (three prime repair exonuclease 1): S78 IAPGKACsPGASEIT in RNase_T (in vitro, human kinase); S261 PLATANGsPSNGRSR (in vitro, human kinase)
- Vim (vimentin): S56 sRsLysssPGGAyVt in Filament_head (in vitro, human kinase); S56 sRsLysssPGGAyVt in Filament_head (in vitro)
- Disc1 (disrupted in schizophrenia 1): S710 QLQEAGSsPHAEDEE (in vitro, human kinase)
- Chek1 (checkpoint kinase 1): S286 TsGGMSEsSSGFSKH (in vivo, human kinase); S301 IHsNLDFsPVNNGSs (in vivo, human kinase)
- Nfatc1 (nuclear factor of activated T cells, cytoplasmic, calcineurin dependent 1): S263 ARGsRPTsPCNKRKY (in vivo and in vitro, human kinase)
- Bad (BCL2-associated agonist of cell death): S128 EGMEEELsPFRGRsR in Bcl-2_BAD (in vitro, human kinase); S128 EGMEEELsPFRGRsR in Bcl-2_BAD (in vitro)
- Crem (cAMP responsive element modulator): S290 AsPGsLHsPQQLAEE (in vivo and in vitro); S284 QGVVMAAsPGsLHsP (in vivo and in vitro); S133 EILSRRPsYRKILNE in pKID (in vitro); S156 PKIEEEKsEEEGTPP (in vivo and in vitro)
- Tfcp2l1 (transcription factor CP2-like 1): T177 HCISTEFtPRKHGGE in CP2 (in vivo and in vitro, human kinase)
- Nr1d1 (nuclear receptor subfamily 1, group D, member 1): T275 SQFPQQLtPPRSPSP (in vivo and in vitro, human kinase)
- Rara (retinoic acid receptor, alpha): S77 EIVPSPPsPPPLPRI (in vitro, human kinase); S461 RSsPATQsP______ (in vitro, human kinase)
- Cux1 (cut-like homeobox 1): S1232 IDYSQGAsPQPQHQL (in vitro, human kinase)
- Hmga2 (high mobility group AT-hook 2): S59 PKGSKNKsPSKAAQK (in vitro, human kinase); S44 QEPTCEPsPKRPRGR (in vitro, human kinase)
- Cgas (cyclic GMP-AMP synthase): S291 VEKEKPGsPAVTLLI in Mab-21 (in vivo, human kinase)
